Reaction: H2O + Phe-Gly <-> Glycine + Phenylalanine (SABIO-RK)

Lactococcus lactis subsp. cremoris: Dipeptidases (EC 3.4.13), pepV (Q84BV1). Source: Characterization and kinetic analysis of enzyme-substrate recognition by three recombinant lactococcal PepVs (PMID 16962986).
  H2O + Phe-Gly => Phenylalanine + Glycine; rate law Michaelis-Menten; recombinant; pH 7.5, 37 °C; kcat 325 ± 9 s^-1, Km(Phe-Gly) 0.00205 ± 0.00015 M, kcat/Km(Phe-Gly) 1.59e+05 M^-1 s^-1
Lactococcus lactis subsp. hordniae: Dipeptidases (EC 3.4.13), pepV (Q84BU9). Source: Characterization and kinetic analysis of enzyme-substrate recognition by three recombinant lactococcal PepVs (PMID 16962986).
  Phe-Gly + H2O => Glycine + Phenylalanine; rate law Michaelis-Menten; recombinant; pH 7.5, 37 °C; kcat 408 ± 32 s^-1, kcat/Km(Phe-Gly) 2.03e+05 M^-1 s^-1, Km(Phe-Gly) 0.00201 ± 0.00042 M
Lactococcus lactis subsp. lactis bv. Diacetylactis: Dipeptidases (EC 3.4.13), pepV (Q83U23). Source: Characterization and kinetic analysis of enzyme-substrate recognition by three recombinant lactococcal PepVs (PMID 16962986).
  H2O + Phe-Gly => Glycine + Phenylalanine; rate law Michaelis-Menten; recombinant; pH 7.5, 37 °C; Km(Phe-Gly) 0.00276 ± 0.00026 M, kcat/Km(Phe-Gly) 1.43e+05 M^-1 s^-1, kcat 394 ± 15 s^-1